MNXR153822: 16-methyl-3-hydroxy-hexa-decanoyl-ACP hydro-lyase

Reaction: 16-methyl-3-hydroxy-hexa-decanoyl-ACP = 16-methyl-trans-hexa-dec-2-enoyl-ACP + H2O
Not balanced or not checked.
Compounds:
- 16-methyl-3-hydroxy-hexa-decanoyl-ACP (MNXM1091629; biggM:16m3hdACP)
- 16-methyl-trans-hexa-dec-2-enoyl-ACP (MNXM1091635; biggM:16mthdeACP)
- H2O (WATER; mnx:WATER), H2O, charge 0, SMILES [H]O[H]

The same reaction in each source database:
- BiGG 16M3HDEC (16-methyl-3-hydroxy-hexa-decanoyl-ACP hydro-lyase): H2O H2O + 16-methyl-trans-hexa-dec-2-enoyl-ACP = 16-methyl-3-hydroxy-hexa-decanoyl-ACP
